Reactions and enzymes of one metabolic pathway
1. alpha-Kdo-(2->4)-alpha-Kdo-(2->6)-lipid IVA + CMP-beta-Kdo = alpha-Kdo-(2->8)-alpha-Kdo-(2->4)-alpha-Kdo-(2->6)-lipid IVA + CMP
   enzyme: (KDO)2-lipid IVA (2-8) 3-deoxy-D-manno-octulosonic acid transferase (EC 2.4.99.14)
   note: natural substrates
   ids: MetaCyc RXN-11323; BRENDA BR49181
2. alpha-Kdo-(2->8)-alpha-Kdo-(2->4)-alpha-Kdo-(2->6)-lipid IVA + CMP-beta-Kdo = alpha-Kdo-(2->8)-[alpha-Kdo-(2->4)]-alpha-Kdo-(2->4)-alpha-Kdo-(2->6)-lipid IVA + CMP
   enzyme: (KDO)3-lipid IVA (2-4) 3-deoxy-D-manno-octulosonic acid transferase (EC 2.4.99.15) [Escherichia coli K-12 waaZ]
   note: natural substrates
   ids: MetaCyc RXN-11327; BRENDA BR49182
3. CMP-3-deoxy-beta-D-manno-octulosonate + alpha-Kdo-(2->4)-alpha-Kdo-(2->6)-lipid IVA (E. coli) = alpha-Kdo-(2->4)-alpha-Kdo-(2->4)-alpha-Kdo-(2->6)-lipid IVA + CMP + H+
   enzyme: (KDO)3-lipid IVA (2-4) 3-deoxy-D-manno-octulosonic acid transferase (EC 2.4.99.15) [Escherichia coli K-12 waaZ]
   note: natural substrates
   ids: MetaCyc RXN-11326
Gene names in square brackets are Swiss-Prot proteins with that EC number.

Pathway: Kdo transfer to lipid IVA (Chlamydia) (MetaCyc pathway; reactions matched in BKMS-react)